# abieta-7,13-dien-18-ol,[reduced NADPH---hemoprotein reductase]:oxygen oxidoreductase (18-hydroxylating)
KEGG reaction R12122

Equation
Abietinol + 2 [Reduced NADPH---hemoprotein reductase] + 2 Oxygen <=> Abietate + 2 [Oxidized NADPH---hemoprotein reductase] + 3 H2O

Compounds
* H2O (C00001, H2O)
* Oxygen (C00007, O2)
* [Reduced NADPH---hemoprotein reductase] (C03024)
* [Oxidized NADPH---hemoprotein reductase] (C03161)
* Abietate (C06087, C20H30O2)
* Abietinol (C11882, C20H32O)

Enzymes
* abieta-7,13-dien-18-ol hydroxylase (EC 1.14.14.145)

Comment
* three-step reaction (see R10077+R10078+R12123)
